Piroxicam Action Pathway (SMP0000077, PW000125)

Organism: Homo sapiens
Category: Metabolite Pathway / Drug Action

Description:
Piroxicam (also named Feldene or Piroxicamum) is a nonsteroidal anti-inflammatory drug. Piroxicam can block prostaglandin synthesis by the action of inhibition of prostaglandin G/H synthase 1 and 2. Prostaglandin G/H synthase 1 and 2 catalyze the arachidonic acid to prostaglandin G2, and also catalyze prostaglandin G2 to prostaglandin H2 in the metabolism pathway. Decreased prostaglandin synthesis in many animal model's cell is caused by presence of piroxicam. Piroxicam can prevent movement of leukocytes to inflammation site so that thromboxane A2 can't be produced.

Proteins:
Cytochrome P450 4A11 (CYP4A11, Q02928); Aldo-keto reductase family 1 member C3 (AKR1C3, P42330); Leukotriene C4 synthase (LTC4S, Q16873); Glutathione peroxidase 1 (GPX1, P07203); Cytochrome P450 2U1 (CYP2U1, Q7Z449); Cytochrome P450 2E1 (CYP2E1, P05181); Cytochrome P450 2B6 (CYP2B6, P20813); Cytochrome P450 4F8 (CYP4F8, P98187); Cytochrome P450 2J2 (CYP2J2, P51589); Cytochrome P450 2C8 (CYP2C8, P10632); Prostaglandin-H2 D-isomerase (PTGDS, P41222); Thromboxane-A synthase (TBXAS1, P24557); Prostaglandin E synthase (PTGES, O14684); Carbonyl reductase [NADPH] 1 (CBR1, P16152); Cytosolic phospholipase A2 beta (PLA2G4B, P0C869); Prostacyclin synthase (PTGIS, Q16647); Bifunctional epoxide hydrolase 2 (EPHX2, P34913); Gamma-glutamyltranspeptidase 1 (GGT1, P19440); Leukotriene-B(4) omega-hydroxylase 2 (CYP4F3, Q08477); Leukotriene-B(4) omega-hydroxylase 1 (CYP4F2, P78329); Leukotriene A-4 hydrolase (LTA4H, P09960); Prostamide/prostaglandin F synthase (PRXL2B, Q8TBF2); Arachidonate 15-lipoxygenase (ALOX15, P16050); Arachidonate 12-lipoxygenase, 12S-type (ALOX12, P18054); Arachidonate 15-lipoxygenase B (ALOX15B, O15296); Prostaglandin G/H synthase 1 (PTGS1, P23219); Prostaglandin G/H synthase 2 (PTGS2, P35354); Arachidonate 5-lipoxygenase (ALOX5, P09917); Arachidonate 12-lipoxygenase, 12R-type (ALOX12B, O75342)

Metabolites:
11,12,15-THETA; 11,12-DiHETrE; 11,12-Epoxyeicosatrienoic acid; 11,14,15-THETA; 11-Dehydro-thromboxane B2; 11-Epi-PGF2a; 11H-14,15-EETA; 12(R)-HETE; 12(R)-HPETE; 12(S)-HETE; 12(S)-HPETE; 12-KETE; 12-Keto-leukotriene B4; 14,15-DiHETrE; 14,15-Epoxy-5,8,11-eicosatrienoic acid; 15(S)-HETE; 15(S)-HPETE; 15-Deoxy-d-12,14-PGJ2; 15H-11,12-EETA; 16(R)-HETE; 19(S)-HETE; 2,3-Dinor-8iso prostaglandin F1α; 2,3-Dinor-8iso prostaglandin F2α; 20-Carboxy-leukotriene B4; 20-Hydroxy-leukotriene B4; 20-Hydroxyeicosatetraenoic acid; 5,6-DHET; 5,6-Epoxy-8,11,14-eicosatrienoic acid; 5,6-Epoxytetraene; 5-HETE; 5-HPETE; 5-KETE; 6-Keto-prostaglandin F1a; 6-Ketoprostaglandin E1; 8(S)-HPETE; 8,9-DiHETrE; 8,9-Epoxyeicosatrienoic acid; 8-HETE; 8-Isoprostane; Arachidonic acid; Glutathione; L-Glutamic acid; Leukotriene A4; Leukotriene B4; Leukotriene C4; Leukotriene D4; LysoPC(14:0/0:0); NADP; NADPH; Oxidized glutathione; Oxygen; PC(14:0/20:4(5Z,8Z,11Z,14Z)); Piroxicam; Prostaglandin A2; Prostaglandin B2; Prostaglandin D2; Prostaglandin E2; Prostaglandin F2a; Prostaglandin G2; Prostaglandin H2; Prostaglandin I2; Prostaglandin J2; Prostaglandin-c2; Thromboxane A2; Thromboxane B2; Water; δ-12-Prostaglandin J2

Reactions and transport:
1. PC(14:0/20:4(5Z,8Z,11Z,14Z)) + Water <=> LysoPC(14:0/0:0) + Arachidonic acid; catalyst: Cytosolic phospholipase A2 beta (PLA2G4B); EC 3.1.1.4; in Cytoplasm
2. Arachidonic acid + Oxygen + NADPH => Water + NADP + 20-Hydroxyeicosatetraenoic acid; catalyst: Leukotriene-B(4) omega-hydroxylase 2 (CYP4F3); in Endoplasmic Reticulum
3. Oxygen + Arachidonic acid => 12(S)-HPETE; catalyst: Arachidonate 12-lipoxygenase, 12S-type (ALOX12); in Cytoplasm
4. 12(S)-HPETE => 12(S)-HETE; spontaneous; in Endoplasmic Reticulum
5. 12(S)-HPETE => 12-KETE; spontaneous; in Endoplasmic Reticulum
6. Oxygen + Arachidonic acid => 15(S)-HPETE; catalyst: Arachidonate 15-lipoxygenase (ALOX15); in Cytoplasm
7. 15(S)-HPETE => 5,6-Epoxytetraene; spontaneous; in Endoplasmic Reticulum
8. 5,6-Epoxytetraene => Leukotriene A4; spontaneous; in Endoplasmic Reticulum
9. Water + Leukotriene A4 => Leukotriene B4; catalyst: Leukotriene A-4 hydrolase (LTA4H); EC 3.3.2.6; in Cytoplasm
10. Oxygen + NADPH + Leukotriene B4 => Water + 20-Hydroxy-leukotriene B4 + NADP; catalyst: Leukotriene-B(4) omega-hydroxylase 1 (CYP4F2); in Endoplasmic Reticulum Membrane
11. 20-Hydroxy-leukotriene B4 => 20-Carboxy-leukotriene B4; spontaneous; in Endoplasmic Reticulum
12. Leukotriene B4 => 12-Keto-leukotriene B4; spontaneous; in Endoplasmic Reticulum Membrane
13. Leukotriene A4 + Glutathione => Leukotriene C4; catalyst: Leukotriene C4 synthase (LTC4S); EC 4.4.1.20; in Endoplasmic Reticulum Membrane
14. Water + Leukotriene C4 => Leukotriene D4 + L-Glutamic acid; catalyst: Gamma-glutamyltranspeptidase 1 (GGT1); in Cytoplasm
15. 15(S)-HPETE + 2 Glutathione => Water + Oxidized glutathione + 15(S)-HETE; catalyst: Glutathione peroxidase 1 (GPX1); EC 1.11.1.9; in Cytoplasm
16. 15(S)-HPETE + Oxygen => Water + 15H-11,12-EETA; catalyst: Cytochrome P450 2C8 (CYP2C8); EC 1.14.14.1; in Endoplasmic Reticulum Membrane
17. Oxygen + 15H-11,12-EETA => Water + 11,12,15-THETA; catalyst: Cytochrome P450 2C8 (CYP2C8); EC 1.14.14.1; in Endoplasmic Reticulum Membrane
18. 15(S)-HPETE + Oxygen => Water + 11H-14,15-EETA; catalyst: Cytochrome P450 2C8 (CYP2C8); EC 1.14.14.1; in Endoplasmic Reticulum Membrane
19. Oxygen + 11H-14,15-EETA => Water + 11,14,15-THETA; catalyst: Cytochrome P450 2C8 (CYP2C8); EC 1.14.14.1; in Endoplasmic Reticulum Membrane
20. Oxygen + Arachidonic acid => 8(S)-HPETE; catalyst: Arachidonate 15-lipoxygenase B (ALOX15B); in Cytoplasm
21. 8(S)-HPETE => 8-HETE; spontaneous; in Endoplasmic Reticulum
22. Arachidonic acid + Oxygen => Water + 20-Hydroxyeicosatetraenoic acid; catalyst: Cytochrome P450 4F8 (CYP4F8) in Endoplasmic Reticulum, Cytochrome P450 2U1 (CYP2U1), Cytochrome P450 4A11 (CYP4A11); EC 1.14.15.3; in Endoplasmic Reticulum Membrane
23. Arachidonic acid => 8-Isoprostane; spontaneous; in Endoplasmic Reticulum
24. 8-Isoprostane => 2,3-Dinor-8iso prostaglandin F1α; spontaneous; in Endoplasmic Reticulum
25. 8-Isoprostane => 2,3-Dinor-8iso prostaglandin F2α; spontaneous; in Endoplasmic Reticulum
26. Oxygen + Arachidonic acid => Water + 5,6-Epoxy-8,11,14-eicosatrienoic acid; catalyst: Cytochrome P450 2B6 (CYP2B6); EC 1.14.13.-; in Endoplasmic Reticulum Membrane
27. Water + 5,6-Epoxy-8,11,14-eicosatrienoic acid => 5,6-DHET; catalyst: Epoxide hydratase 2 (EPHX2); in Cytoplasm
28. Oxygen + Arachidonic acid => Water + 8,9-Epoxyeicosatrienoic acid; catalyst: Cytochrome P450 2B6 (CYP2B6); EC 1.14.13.-; in Endoplasmic Reticulum Membrane
29. Water + 8,9-Epoxyeicosatrienoic acid => 8,9-DiHETrE; catalyst: Epoxide hydratase 2 (EPHX2); in Cytoplasm
30. Oxygen + Arachidonic acid => Water + 5-HPETE; catalyst: Arachidonate 5-lipoxygenase (ALOX5); EC 1.13.11.34; in Cytoplasm
31. 5-HPETE + 2 Glutathione => 5-HETE + Water + Oxidized glutathione; catalyst: Glutathione peroxidase 1 (GPX1); EC 1.11.1.9; in Cytoplasm
32. 5-HETE => 5-KETE; spontaneous; in Endoplasmic Reticulum
33. Oxygen + 5-HPETE => Water + Leukotriene A4; catalyst: Arachidonate 5-lipoxygenase (ALOX5); EC 1.13.11.34; in Cytoplasm
34. Oxygen + Arachidonic acid => 19(S)-HETE + Water; catalyst: Cytochrome P450 2U1 (CYP2U1), Cytochrome P450 2J2 (CYP2J2), Cytochrome P450 2E1 (CYP2E1); in Endoplasmic Reticulum Membrane
35. Oxygen + Arachidonic acid => 12(R)-HPETE; catalyst: Arachidonate 12-lipoxygenase, 12R-type (ALOX12B); EC 1.13.11.-; in Endoplasmic Reticulum Membrane
36. 12(R)-HPETE => 12(R)-HETE; spontaneous; in Endoplasmic Reticulum
37. Oxygen + Arachidonic acid => Water + 11,12-Epoxyeicosatrienoic acid; catalyst: Cytochrome P450 2B6 (CYP2B6); EC 1.14.13.-; in Endoplasmic Reticulum Membrane
38. 11,12-Epoxyeicosatrienoic acid + Water => 11,12-DiHETrE; catalyst: Epoxide hydratase 2 (EPHX2); in Cytoplasm
39. Oxygen + Arachidonic acid => Water + 16(R)-HETE; catalyst: Cytochrome P450 2C8 (CYP2C8); EC 1.14.14.1; in Endoplasmic Reticulum Membrane
40. Oxygen + Arachidonic acid => Water + 14,15-Epoxy-5,8,11-eicosatrienoic acid; catalyst: Cytochrome P450 2B6 (CYP2B6); EC 1.14.13.-; in Endoplasmic Reticulum Membrane
41. 14,15-Epoxy-5,8,11-eicosatrienoic acid + Water => 14,15-DiHETrE; catalyst: Epoxide hydratase 2 (EPHX2); in Cytoplasm
42. 2 Oxygen + Arachidonic acid => Prostaglandin G2; catalyst: Prostaglandin G/H synthase 2 (PTGS2), Prostaglandin G/H synthase 1 (PTGS1); EC 1.14.99.1; in Endoplasmic Reticulum Membrane
43. Prostaglandin G2 => Water + Prostaglandin H2; catalyst: Prostaglandin G/H synthase 2 (PTGS2), Prostaglandin G/H synthase 1 (PTGS1); EC 1.14.99.1; in Endoplasmic Reticulum Membrane
44. Prostaglandin H2 => Thromboxane A2; catalyst: Thromboxane-A synthase (TBXAS1); EC 5.3.99.5; in Endoplasmic Reticulum Membrane
45. Thromboxane A2 => Thromboxane B2; spontaneous; in Endoplasmic Reticulum
46. Thromboxane B2 => 11-Dehydro-thromboxane B2; spontaneous; in Endoplasmic Reticulum
47. Prostaglandin H2 => Prostaglandin I2; catalyst: Prostacyclin synthase (PTGIS); EC 5.3.99.4; in Endoplasmic Reticulum Membrane
48. Prostaglandin I2 => 6-Keto-prostaglandin F1a; spontaneous; in Endoplasmic Reticulum
49. 6-Keto-prostaglandin F1a => 6-Ketoprostaglandin E1; spontaneous; in Endoplasmic Reticulum
50. Prostaglandin H2 => Prostaglandin E2; catalyst: Prostaglandin E synthase (PTGES); EC 5.3.99.3; in Endoplasmic Reticulum Membrane
51. Prostaglandin E2 + NADPH => Prostaglandin F2a + NADP; catalyst: Carbonyl reductase [NADPH] 1 (CBR1); in Cytoplasm
52. Prostaglandin E2 => Prostaglandin A2; spontaneous; in Endoplasmic Reticulum
53. Prostaglandin A2 => Prostaglandin-c2; spontaneous; in Endoplasmic Reticulum
54. Prostaglandin-c2 => Prostaglandin B2; spontaneous; in Endoplasmic Reticulum
55. Prostaglandin H2 => Prostaglandin D2; catalyst: Prostaglandin-H2 D-isomerase (PTGDS); EC 5.3.99.2; in Cytoplasm
56. Prostaglandin D2 => Prostaglandin J2; spontaneous; in Endoplasmic Reticulum
57. Prostaglandin J2 => δ-12-Prostaglandin J2; spontaneous; in Endoplasmic Reticulum
58. δ-12-Prostaglandin J2 => 15-Deoxy-d-12,14-PGJ2; spontaneous; in Endoplasmic Reticulum
59. Prostaglandin D2 + NADPH => 11-Epi-PGF2a + NADP; catalyst: Aldo-keto reductase family 1 member C3 (AKR1C3); in Cytoplasm
60. Prostaglandin H2 => Prostaglandin F2a; catalyst: Prostamide/prostaglandin F synthase (PRXL2B); EC 1.11.1.20; in Cytoplasm

Regulation:
Piroxicam inhibits (-) Prostaglandin G/H synthase 1 (PTGS1)
Piroxicam inhibits (-) Prostaglandin G/H synthase 2 (PTGS2)

References:
PMID 2512924, PMID 1907252, PMID 1734857, PMID 8181472, PMID 8473346, PMID 1380156, PMID 10492403, PMID 10860554, PMID 10833273, PMID 3654641, PMID 2821541, PMID 7628486, PMID 8052639, PMID 7937884, PMID 8626689, PMID 2904146, PMID 2907498, PMID 2563599, PMID 10220143, PMID 12496980, PMID 3658677, PMID 8185632